Glycogen biosynthesis in Prochlorococcus marinus (strain AS9601)

Class: Glycan biosynthesis

Member: Glycogen synthase, gene glgA (A9601_06651), UniProt A2BQ90, EC 2.4.1.21
  [(1->4)-alpha-D-glucosyl](n) + ADP-alpha-D-glucose = [(1->4)-alpha-D-glucosyl](n+1) + ADP + H(+) [RHEA:18189]
  Evidence for the pathway: by sequence model
Member: 1,4-alpha-glucan branching enzyme GlgB, gene glgB (A9601_06401), UniProt A2BQ65, EC 2.4.1.18
  Transfers a segment of a (1->4)-alpha-D-glucan chain to a primary hydroxy group in a similar glucan chain.
  Evidence for the pathway: by sequence model
